Candidate Homo sapiens genes, from OCR of the figure and alias matching: CD70, CD47, SP1, DUSP6, DUSP8, EPHA4

Caption: EBV-Driven Oncogenesis: Manipulating MAPK Signaling and Apoptotic Pathways: EBV promotes tumorigenesis through the MAPK signaling pathway, manipulating host cellular mechanisms. The latent membrane protein 1 (LMP1), a crucial EBV oncoprotein, activates MAPK components—ERK, JNK, and p38—downregulating dual-specificity phosphatases DUSP6 and DUSP8 that normally inhibit this signaling. Simultaneously, LMP1 enhances SP1 expression, regulating genes linked to cell growth and differentiation, and inhibits EphA4, suppressing cellular proliferation and creating a favorable environment for viral oncogenesis. Additionally, EBV increases BGLF2 and BZLF1 expression via the JNK pathway, activating AP-1 to promote viral replication and bolster its oncogenic effects. EBV transforms B cells and induces apoptosis via the JNK/p38 pathway. By regulating CD70 and CD47 expression, EBV activates signaling cascades that cause the activation of the endoplasmic reticulum (ER) stress response, ultimately leading to apoptosis
Paper: The role of MAPK pathway in gastric cancer: unveiling molecular crosstalk and therapeutic prospects. Weiwei Yuan, et al. J Transl Med. 2024;22(NA). PMC11667996, F3
Pathway figure: EBV-Driven Oncogenesis: Manipulating MAPK Signaling and Apoptotic Pathways: EBV promotes tumorigenesis through the MAPK signaling pathway, manipulating host cellular mechanisms
